Reaction: D-alpha-phenylglycine (MNXM1371218) + 7-Desacetoxycephalosporanic acid (MNXM164387) = cephalexin (MNXM46059) + H2O (WATER)
Not balanced or not checked.
Compounds:
- D-alpha-phenylglycine (MNXM1371218; chebi:77399), C8H9NO2, charge 0, SMILES [NH3+][C@@H](C(=O)[O-])C1=CC=CC=C1
- 7-Desacetoxycephalosporanic acid (MNXM164387; sabiorkM:23208)
- cephalexin (MNXM46059; chebi:3534), C16H17N3O4S, charge 0, SMILES CC1=C(C(=O)O)N2C(=O)[C@@H](NC(=O)[C@H](N)C3=CC=CC=C3)[C@H]2SC1
- H2O (WATER; mnx:WATER), H2O, charge 0, SMILES [H]O[H]

The same reaction in each source database:
- SABIO-RK: H2O + Cephalexin = 7-Desacetoxycephalosporanic acid + D-Phenylglycine

Names: penicillin amidase
EC numbers: 3.5.1.11 (penicillin amidase)
Source identifiers: SABIO-RK 8144
MetaNetX MNXR133719
